Lipoteichoic acid biosynthesis in Bacillus anthracis

Class: Cell wall biogenesis

Member: D-alanine--D-alanyl carrier protein ligase, gene dltA (BA_1389), UniProt Q81T97, EC 6.2.1.54
  holo-[D-alanyl-carrier protein] + D-alanine + ATP = D-alanyl-[D-alanyl-carrier protein] + AMP + diphosphate [RHEA:55132]
  Location: Cytoplasm
  Evidence for the pathway: by sequence model
Member: D-alanyl carrier protein, gene dltC (BA_1387), UniProt Q81T99
  Location: Cytoplasm
  Function: Carrier protein involved in the D-alanylation of lipoteichoic acid (LTA). The loading of thioester-linked D-alanine onto DltC is catalyzed by D-alanine--D-alanyl carrier protein ligase DltA. The DltC-carried D-alanyl group is further transferred to cell membrane phosphatidylglycerol (PG) by forming an ester bond, probably catalyzed by DltD. D-alanylation of LTA plays an important role in modulating the properties of the cell wall in Gram-positive bacteria, influencing the net charge of the cell wall.
  Evidence for the pathway: by sequence model
